OptFlux repository model iVW583: Flavonoid biosynthesis
Organism: an organism that the file does not name
1 reaction and 1 gene.

1. naringenin-chalcone synthase (1046), EC 2.3.1.74
   COUMCOA + 3 MALCOA → 3 CO2 + 4 COA + NCHALC  (cytoplasm)
   Genes: Contig1692.orf2